Reactions and enzymes of one metabolic pathway
1. S-adenosyl-L-methionine + 3,5,7,3',4'-pentahydroxyflavone = S-adenosyl-L-homocysteine + 3-methoxy-5,7,3',4'-tetrahydroxyflavone
   enzyme:  (EC 2.1.1); caffeoyl-CoA O-methyltransferase (EC 2.1.1.104) [Arabidopsis thaliana At1g67980, At4g26220, CCOAOMT1]; flavonoid 3',5'-methyltransferase (EC 2.1.1.267); flavone 3'-O-methyltransferase (EC 2.1.1.42) [Arabidopsis thaliana OMT1]; caffeate O-methyltransferase (EC 2.1.1.68) [Arabidopsis thaliana OMT1]; quercetin 3-O-methyltransferase (EC 2.1.1.76); isoflavone 3'-O-methyltransferase (EC 2.1.1.B121); flavonoid 7-O-methyltransferase (EC 2.1.1.B75); flavone/flavonol 7-O-methyltransferase (EC 2.1.1.B76)
   note: quercetin 3-O-methyltransferase; natural substrates
   ids: KEGG R02157; MetaCyc QUERCETIN-3-O-METHYLTRANSFERASE-RXN,RXN-13906,RXN-8262; SABIO-RK 14148,2136; BRENDA BR43918,BS319718,BS419594
2. S-adenosyl-L-methionine + quercetagetin = patuletin + S-adenosyl-L-homocysteine + H+
   enzyme:  (EC 2.1.1)
   note: natural substrates
   ids: MetaCyc RXN-13900
3. S-adenosyl-L-methionine + quercetagetin 7-O-glucoside = patulitrin + S-adenosyl-L-homocysteine + H+
   enzyme:  (EC 2.1.1)
   note: natural substrates
   ids: MetaCyc RXN-13901
4. S-adenosyl-L-methionine + patuletin = eupatolitin + S-adenosyl-L-homocysteine + H+
   enzyme:  (EC 2.1.1)
   note: natural substrates
   ids: MetaCyc RXN-13903
5. UDP-alpha-D-glucose + quercetin = UDP + quercetin 7-O-beta-D-glucoside
   enzyme: o-dihydroxycoumarin 7-O-glucosyltransferase (EC 2.4.1.104); coniferyl-alcohol glucosyltransferase (EC 2.4.1.111) [Arabidopsis thaliana UGT72E2, UGT72E3]; isoflavone 7-O-glucosyltransferase (EC 2.4.1.170) [Homo sapiens UGT3A1, UGT3A2; Mus musculus Ugt3a1, Ugt3a2]; flavanone 7-O-beta-glucosyltransferase (EC 2.4.1.185) [Homo sapiens UGT3A2; Mus musculus Ugt3a2]; flavonol 7-O-beta-glucosyltransferase (EC 2.4.1.237) [Arabidopsis thaliana UGT71C1, UGT71C4, UGT73B2, UGT74F1, UGT76E12, UGT89B1]; phlorizin synthase (EC 2.4.1.357); flavone 7-O-beta-glucosyltransferase (EC 2.4.1.81)
   note: flavonol 7-O-beta-glucosyltransferase; natural substrates
   ids: KEGG R06810; MetaCyc RXN-8264; BRENDA BS321963,BS445926
6. UDP-alpha-D-glucose + quercetagetin = quercetagetin 7-O-glucoside + UDP + H+
   enzyme:  (EC 2.4.1)
   note: natural substrates
   ids: MetaCyc RXN-13899
7. UDP-alpha-D-glucose + patuletin = patulitrin + UDP + H+
   enzyme:  (EC 2.4.1)
   note: natural substrates
   ids: MetaCyc RXN-13902
8. UDP-alpha-D-glucose + eupatolitin = eupatolitin 3-glucoside + UDP
   enzyme:  (EC 2.4.1)
   note: natural substrates
   ids: MetaCyc RXN-13904
9. quercetin + reduced [NADPH-hemoprotein reductase] + dioxygen = quercetagetin + oxidized [NADPH-hemoprotein reductase] + H2O
   enzyme:  (EC 1.14.14)
   note: natural substrates, generic, protein
   ids: MetaCyc RXN-13898
10. UDP-beta-L-rhamnose + eupatolitin = eupatolin + UDP
   enzyme:  (EC 2.4.1)
   note: natural substrates
   ids: MetaCyc RXN-13905
Gene names in square brackets are Swiss-Prot proteins with that EC number.

Pathway: eupatolitin 3-O-glucoside biosynthesis (MetaCyc pathway; reactions matched in BKMS-react)